MNXR132911: reaction in the MetaNetX namespace

Reaction: H(+) (MNXM1) + catechol (MNXM731896) + NADPH (MNXM738702) = cyclohexa-3,5-diene-1,2-diol (MNXM48130) + NADP(+) (MNXM5)
Mass and charge balanced.
Compounds:
- H(+) (MNXM1; mnx:PROTON), H, charge 1, SMILES [H+]
- catechol (MNXM731896; chebi:18135), C6H6O2, charge 0, SMILES OC1=CC=CC=C1O
- NADPH (MNXM738702; chebi:57783), C21H26N7O17P3, charge -4, SMILES NC(=O)C1=CN([C@@H]2O[C@H](COP(=O)([O-])OP(=O)([O-])OC[C@H]3O[C@@H](N4C=NC5=C4N=CN=C5N)[C@H](OP(=O)([O-])[O-])[C@@H]3O)[C@@H](O)[C@H]2O)C=CC1
- cyclohexa-3,5-diene-1,2-diol (MNXM48130; chebi:18887), C6H8O2, charge 0, SMILES OC1C=CC=CC1O
- NADP(+) (MNXM5; chebi:58349), C21H25N7O17P3, charge -3, SMILES NC(=O)C1=CC=C[N+]([C@@H]2O[C@H](COP(=O)([O-])OP(=O)([O-])OC[C@H]3O[C@@H](N4C=NC5=C4N=CN=C5N)[C@H](OP(=O)([O-])[O-])[C@@H]3O)[C@@H](O)[C@H]2O)=C1
EC numbers: 1.1.1; 1.1.1.209 (3(or 17)alpha-hydroxysteroid dehydrogenase); 1.1.1.213 (3alpha-hydroxysteroid dehydrogenase (Re-specific)); 1.1.1.50 (3alpha-hydroxysteroid 3-dehydrogenase (Si-specific)); 1.3.1.20 (trans-1,2-dihydrobenzene-1,2-diol dehydrogenase)

The same reaction in each source database:
- SABIO-RK 6732: NADP+ + Benzene dihydrodiol = H+ + NADPH + Catechol
